# UDP-N-acetylbacillosamine transaminase
KEGG ortholog K15910
Symbol: pglE
EC: 2.6.1.34

Reactions catalysed
- UDP-2-acetamido-4-amino-2,4,6-trideoxy-alpha-D-glucose + 2-Oxoglutarate <=> UDP-2-acetamido-4-dehydro-2,6-dideoxyglucose + L-Glutamate (R04529)

Pathways
- O-Antigen nucleotide sugar biosynthesis (map00541)
- Metabolic pathways (map01100)
- Biosynthesis of nucleotide sugars (map01250)

Modules
- UDP-BacNAc4NAc biosynthesis, UDP-GlcNAc => UDP-BacNAc4NAc (M01010)

Functional classification
- Enzymes > 2. Transferases > 2.6  Transferring nitrogenous groups > 2.6.1  Transaminases > 2.6.1.34  UDP-N-acetylbacillosamine transaminase

Cross-references
- COG: COG0399
- GO: 0047302

References
- Schoenhofen IC et al. Functional characterization of dehydratase/aminotransferase pairs from Helicobacter and Campylobacter: enzymes distinguishing the pseudaminic acid and bacillosamine biosynthetic pathways. J Biol Chem 281:723-32 (2006) doi:10.1074/jbc.M511021200
